EC 2.1.1.222: 2-polyprenyl-6-hydroxyphenol methylase (BRENDA)
Reaction: S-adenosyl-L-methionine + 3-(all-trans-polyprenyl)benzene-1,2-diol = S-adenosyl-L-homocysteine + 2-methoxy-6-(all-trans-polyprenyl)phenol
Class: Transferases > Transferring one-carbon groups > Methyltransferases
Synonyms: 2-polyprenyl-6-hydroxyphenyl methylase, 3-demethyl ubiquinone-9 3-methyltransferase, UbiG, UbiG methyltransferase
KEGG pathways: Biosynthesis of secondary metabolites; Ubiquinone and other terpenoid-quinone biosynthesis
BRENDA pathways: ubiquinone biosynthesis
MetaCyc pathways: ubiquinol-10 biosynthesis (early decarboxylation); ubiquinol-7 biosynthesis (early decarboxylation); ubiquinol-8 biosynthesis (early decarboxylation); ubiquinol-9 biosynthesis (early decarboxylation)

Poon, W.W.; Barkovich, R.J.; Hsu, A.Y.; Frankel, A.; Lee, P.T.; Sheperd, J.N.; Myles, D.C.; Clarke, C.F. Yeast and rat Coq3 and Escherichia coli UbiG polypeptides catalyze both O-methyltransferase steps in coenzyme Q biosynthesis (1999), J. Biol. Chem., 274, 21665-21672.
Organisms: Escherichia coli, Rattus norvegicus, Saccharomyces cerevisiae
Protein: Coq3 (Q63159) [Rattus norvegicus]; COQ3 (P27680) [Saccharomyces cerevisiae]
Natural substrates and products: the enzyme catalyzes two methylation steps in the biosynthesis of ubiquinone-6 in Saccharomyces cerevisiae, 1. the methylation of 3,4-dihydroxy-5-hexaprenylbenzoate (this reaction is classified as EC 2.1.1.114) and 2. the methylation of 3-demethylubiquinol-6 (this reaction is classified as EC 2.1.1.64) [Saccharomyces cerevisiae]; the enzyme catalyzes two methylation steps in the biosynthesis of ubiquinone-9 in Rattus norvegicus, 1. the methylation of 3,4-dihydroxy-5-nonaprenylbenzoate (this reaction is classified as EC 2.1.1.114) and 2. the methylation of 3-demethylubiquinol-9 (this reaction is classified as EC 2.1.1.64) [Rattus norvegicus]; S-adenosyl-L-methionine + 3-(all-trans-octaprenyl)benzene-1,2-diol -> S-adenosyl-L-homocysteine + 2-methoxy-6-(all-trans-octaprenyl)phenol (the enzyme catalyzes two methylation steps in the biosynthesis of ubiquinone-8 in Escherichia coli, 1. the methylation of 3-(all-trans-octaprenyl)benzene-1,2-diol and 2. the methylation of 3-demethylubiquinol-8 (this reaction is classified as EC 2.1.1.64)) [Escherichia coli]
Substrates and products: S-adenosyl-L-methionine + 3-((2E,6E)-farnesyl)benzene-1,2-diol -> S-adenosyl-L-homocysteine + 2-methoxy-6-((2E,6E)-farnesyl)phenol (i.e. 3-[(2E,6E)-3,7,11-trimethyldodeca-2,6,10-trien-1-yl]benzene-1,2-diol; product: i.e. 2-methoxy-6-((2E,6E)-3,7,11-trimethyldodeca-2,6,10-trienyl)phenol) [Escherichia coli]; S-adenosyl-L-methionine + 3-((2E,6E)-farnesyl)benzene-1,2-diol -> S-adenosyl-L-homocysteine + 2-methoxy-6-((2E,6E)-farnesyl)phenol (i.e. 3-[(2E,6E)-3,7,11-trimethyldodeca-2,6,10-trien-1-yl]benzene-1,2-diol. The substrate is an artificial farnesylated analog of the Escherichia coli substrate 2-octaprenyl-6-hydroxyphenol, an intermediate in the biosynthesis of ubiquinone-8 in Escherichia coli; product: i.e. 2-methoxy-6-((2E,6E)-3,7,11-trimethyldodeca-2,6,10-trienyl)phenol) [Rattus norvegicus]; S-adenosyl-L-methionine + 3-((2E,6E)-farnesyl)benzene-1,2-diol -> S-adenosyl-L-homocysteine + 2-methoxy-6-(farnesyl)phenol (i.e. 3-[(2E,6E)-3,7,11-trimethyldodeca-2,6,10-trien-1-yl]benzene-1,2-diol. The substrate is an artificial farnesylated analog of the Escherichia coli substrate 2-octaprenyl-6-hydroxyphenol, an intermediate in the biosynthesis of ubiquinone-8 in Escherichia coli; product: i.e. 2-methoxy-6-((2E,6E)-3,7,11-trimethyldodeca-2,6,10-trienyl)phenol) [Saccharomyces cerevisiae]; S-adenosyl-L-methionine + 3-(all-trans-octaprenyl)benzene-1,2-diol -> S-adenosyl-L-homocysteine + 2-methoxy-6-(all-trans-octaprenyl)phenol [Escherichia coli]
Localisation: mitochondrion (the Coq3 polypeptide is peripherally associated with the matrix side of the inner membrane of yeast mitochondria) [Saccharomyces cerevisiae]
pH optimum: 7 (assay at) [Escherichia coli, Saccharomyces cerevisiae, Rattus norvegicus]
Purification: His6-UbiG fusion protein [Escherichia coli]
Names used: UbiG [Escherichia coli]

Jonassen, T.; Clarke, C.F. Isolation and functional expression of human COQ3, a gene encoding a methyltransferase required for ubiquinone biosynthesis (2000), J. Biol. Chem., 275, 12381-12387.
Organisms: Homo sapiens
Protein: COQ3 (Q9NZJ6)
Natural substrates and products: the enzyme is involved in biosynthesis of ubiquinone-10 in human and catalyzes the methylation of 3-demethylubiquinol-10 to ubiquinol-10 (EC 2.1.1.64) and the methylation of 3,4-dihydroxy-5-decaprenylbenzoate to 3-methoxy-4-hydroxy-5-all-trans-decaprenylbenzoate (EC 2.1.1.114)
Substrates and products: wide substrate specificity. The enzyme methylates both eukaryotic substrates demethylubiquinol-3 (this activity is classified as EC 2.1.1.64) and 3,4-dihydroxy-5-farnesylbenzoic acid (this activity is classified as EC 2.1.1.114) and the distinct prokaryotic substrate 3-((2E,6E)-farnesyl)benzene-1,2-diol; S-adenosyl-L-methionine + 3-((2E,6E)-farnesyl)benzene-1,2-diol -> S-adenosyl-L-homocysteine + 2-methoxy-6-((2E,6E)-farnesyl)phenol (i.e. 3-[(2E,6E)-3,7,11-trimethyldodeca-2,6,10-trien-1-yl]benzene-1,2-diol. The substrate is an artificial farnesylated analog of the Escherichia coli substrate 2-all-trans-octaprenyl-6-hydroxyphenol, an intermediate in the biosynthesis of ubiquinone-8 in Escherichia coli; product: i.e. 2-methoxy-6-((2E,6E)-3,7,11-trimethyldodeca-2,6,10-trienyl)phenol)
Source tissue: heart
Subunits: x * 40998, calculated from sequence
Molecular weight: 40998 Da (x * 40998, calculated from sequence)
Cloning: when expressed in multicopy, the human construct rescues the growth of a yeast coq3 null mutant on a nonfermentable carbon source and restores coenzyme Q biosynthesis, although at lower levels than that of wild type yeast

Hsu, A.Y.; Poon, W.W.; Shepherd, J.A.; Myles, D.C.; Clarke, C.F. Complementation of coq3 mutant yeast by mitochondrial targeting of the Escherichia coli UbiG polypeptide: evidence that UbiG catalyzes both O-methylation steps in ubiquinone biosynthesis (1996), Biochemistry, 35, 9797-9806.
Organisms: Escherichia coli
Natural substrates and products: S-adenosyl-L-methionine + 3-(all-trans-octaprenyl)benzene-1,2-diol -> S-adenosyl-L-homocysteine + 2-methoxy-6-(all-trans-octaprenyl)phenol (the enzyme catalyzes two methylation steps in the biosynthesis of ubiquinone-8 in Escherichia coli, 1. the methylation of 3-(all-trans-octaprenyl)benzene-1,2-diol and 2. the methylation of 3-demethylubiquinol-8 (this reaction is classified as EC 2.1.1.64))
Substrates and products: S-adenosyl-L-methionine + 3-((2E,6E)-farnesyl)benzene-1,2-diol -> S-adenosyl-L-homocysteine + 2-methoxy-6-((2E,6E)-farnesyl)phenol (i.e. 3-[(2E,6E)-3,7,11-trimethyldodeca-2,6,10-trien-1-yl]benzene-1,2-diol; product: i.e. 2-methoxy-6-((2E,6E)-3,7,11-trimethyldodeca-2,6,10-trienyl)phenol); S-adenosyl-L-methionine + 3-(all-trans-octaprenyl)benzene-1,2-diol -> S-adenosyl-L-homocysteine + 2-methoxy-6-(all-trans-octaprenyl)phenol
Cloning: the ubiG gene is able to restore respiration in the yeast coq3 mutant, provided ubiG is modified to contain a mitochondrial leader sequence
Names used: UbiG; UbiG methyltransferase

Gibert, I.; Llagostera, M.; Barbe, J. Regulation of ubiG gene expression in Escherichia coli (1988), J. Bacteriol., 170, 1346-1349.
Organisms: Escherichia coli
Expression: down-regulated (expression of the ubiG gene is higher under aerobic conditions than under anaerobic growth conditions. The presence of glucose in the culture medium decreases the transcription of the ubiG gene. cya and cip mutants exhibit lower levels of ubiG gene expression than the wild-type strain); up-regulated (expression of the ubiG gene is higher under aerobic conditions than under anaerobic growth conditions. Addition of cAMP increases the expression of the ubiG gene in both cya and wild-type strains but not in a crp mutant. The cAMP receptor protein-cyclic AMP complex positively modulates ubiG gene transcription)
Names used: UbiG

Joyce, A.R. Reed, J.L.; White, A.; Edwards, R.; Osterman, A.; Baba, T.; Mori, H.; Lesely, S.A.; Palsson, B.; Agarwalla, S.: Experimental and computational assessment of conditionally essential genes in Escherichia coli (2006), J. Bacteriol., 188, 8259-8271.
Organisms: Escherichia coli
Function: physiological function (the ubiG gene product is essential for growth on glycerol minimal medium)
Names used: UbiG

Soballe, B.; Poole, R.K. Ubiquinone limits oxidative stress in Escherichia coli (2000), Microbiology, 146, 787-796.
Organisms: Escherichia coli
Function: malfunction after 1 h of H2O2 treatment, the viability of the strain defective in ubiG is reduced 28fold compared to the corresponding wild-type. When treated with CuSO4, the viability of the the strain defective in ubiG (HW271), is reduced 4.4fold after 30 min compared to its isogenic wild-type
Names used: UbiG

Xing, L.; Zhu, Y.; Fang, P.; Wang, J.; Zeng, F.; Li, X.; Teng, M.; Li, X. Crystallization and preliminary crystallographic studies of UbiG, an O-methyltransferase from Escherichia coli (2011), Acta Crystallogr. Sect. F, 67, 727-729.
Organisms: Escherichia coli
Function: metabolism (the enzyme is required for both O-methylation steps in ubiquinone biosynthesis)
Variants: L132Q (the mutation results in ubiquinone deficiency in Escherichia coli leading to a high sensitivity to thiols and a failure to grow on succinate)
Subunits: x * 26600, SDS-PAGE
Molecular weight: 26600 Da (x * 26600, SDS-PAGE)
Crystal structure: hanging drop vapor diffusion method, using 0.1 M HEPES pH 7.5 and 20% (w/v) polyethylene glycol 10000 or 10% (v/v) 2-methyl-2,4-pentanediol and 0.1 M HEPES pH 7.0
Cloning: expressed in Escherichia coli BL21(DE3) cells
Purification: Ni-NTA column chromatography, Superdex 200 gel filtration, and DEAE anion-exchange chromatography
Names used: UbiG

Gonidakis, S.; Finkel, S.E.; Longo, V.D. Lifespan extension and paraquat resistance in a ubiquinone-deficient Escherichia coli mutant depend on transcription factors ArcA and TdcA (2011), Aging, 3, 291-303.
Organisms: Escherichia coli, Escherichia coli BW25113
Variants: a mutant deleted for ubiG exhibits longer lifespan, as well as enhanced resistance to thermal and oxidative stress (paraquat) compared to wild type at extracellular pH 9.0. The hypoxia-inducible transcription factor ArcA is required for the fully extended lifespan of the mutant [Escherichia coli]

Lu, W.; Shi, Y.; He, S.; Fei, Y.; Yu, K.; Yu, H. Enhanced production of CoQ10 by constitutive overexpression of 3-demethyl ubiquinone-9 3-methyltransferase under tac promoter in Rhodobacter sphaeroides (2013), Biochem. Eng. J., 72, 42-47.
Organisms: Cereibacter sphaeroides
Protein: ubiG (Q3IYM5)
Substrates and products: S-adenosyl-L-methionine + 2-(all-trans-decaprenyl)-5-hydroxy-6-methoxy-3-methylcyclohexa-2,5-diene-1,4-dione -> S-adenosyl-L-homocysteine + 2-(all-trans-decaprenyl)-5,6-dimethoxy-3-methylcyclohexa-2,5-diene-1,4-dione; S-adenosyl-L-methionine + 3-(all-trans-decaprenyl)-benzene-1,2-diol -> S-adenosyl-L-homocysteine + 3-(all-trans-decaprenyl)-1-methoxybenzene-2-ol
Function: metabolism (the enzyme catalyzes both of the two O-methyltransfer steps in CoQ10 biosynthesis)
Localisation: membrane (integral-membrane protein)
Names used: 3-demethyl ubiquinone-9 3-methyltransferase; UbiG

Zhu, Y.; Wu, B.; Zhang, X.; Fan, X.; Niu, L.; Li, X.; Wang, J.; Teng, M. Structural and biochemical studies reveal UbiG/Coq3 as a class of novel membrane-binding proteins (2015), Biochem. J., 470, 105-114.
Organisms: Escherichia coli
Protein: ubiG (P17993)
Cofactors: S-adenosyl-L-methionine (dependent on)
Localisation: membrane
Variants: H186A (the mutation completely destroys the interaction of the enzyme with liposomes); I177A (the mutation sharply reduces the interaction of the enzyme with liposomes); K183A (the mutation nearly completely destroys the interaction of the enzyme with liposomes); L178A (the mutation nearly completely destroys the interaction of the enzyme with liposomes); L178E (the mutation nearly completely destroys the interaction of the enzyme with liposomes); R179A (the mutation sharply reduces the interaction of the enzyme with liposomes); V181A (the mutation nearly completely destroys the interaction of the enzyme with liposomes); V181A/P182A/K183A/G184A/T185A/H186A (the mutations nearly completely destroy the interaction of the enzyme with liposomes)
Subunits: monomer (x-ray crystallography)
Cloning: expressed in Escherichia coli BL21(DE3) cells
Purification: Ni-NTA column chromatography, HiTrap column chromatography, and Superdex 200 gel filtration
Names used: UbiG

Lu, W.; Ye, L.; Lv, X.; Xie, W.; Gu, J.; Chen, Z.; Zhu, Y.; Li, A.; Yu, H. Identification and elimination of metabolic bottlenecks in the quinone modification pathway for enhanced coenzyme Q10 production in Rhodobacter sphaeroides (2015), Metab. Eng., 29, 208-216.
Organisms: Cereibacter sphaeroides
Cofactors: S-adenosyl-L-methionine (dependent on)
Function: metabolism (the enzyme is one of the key enzymes in the ubiquinone modification pathway)
Localisation: membrane
Cloning: expressed in Escherichia coli BL21(DE3) cells
Names used: UbiG

Zhu, Y.; Jiang, X.; Wang, C.; Liu, Y.; Fan, X.; Zhang, L.; Niu, L.; Teng, M.; Li, X. Structural insights into the methyl donor recognition model of a novel membrane-binding protein UbiG (2016), Sci. Rep., 6, 23147 .
Organisms: Escherichia coli
Protein: C3T302
Substrates and products: S-adenosyl-L-methionine + 3-(all-trans-polyprenyl)benzene-1,2-diol -> S-adenosyl-L-homocysteine + 2-methoxy-6-(all-trans-polyprenyl)phenol
Function: physiological function (the membrane-binding region of UbiG gates the entrance of methyl donor. When bound with liposome, UbiG displays an enhanced binding ability toward the methyl donor product S-adenosylhomocysteine)
Localisation: membrane (the membrane-binding region of UbiG gates the entrance of methyl donor)
Variants: for mutant UbiGDELTA 165-187 lacking the sequence insertion that covers the methyl donor binding pocket, the binding affinity to SAH is approximately 58fold higher than that of wild-type
Crystal structure: structure of UbiGDELTA165-187 in complex with SAH
Names used: UbiG; ubiquinone biosynthesis O-methyltransferase